Text mining of the figure suggests these Homo sapiens genes: PCK1, AR, MTOR

Caption: PI3K and PIP2-mediated pathway.This figure depicts the PI3K-mediated phosphorylation of PIP2 to PIP3, which activates downstream effectors, including AKT. These effectors are crucial for promoting cell survival, growth, and migration in TNBC cells
Paper: The PIK3CA gene and its pivotal role in tumor tropism of triple-negative breast cancer. Sumit Mallick, et al. Transl Oncol. 2024 Dec;50(NA). PMC11491976, F2
Pathway figure: PI3K and PIP2-mediated pathway
